ADRA2B
Organism: Homo sapiens
Protein name: Alpha-2B adrenergic receptor

Receptors in cell-cell communication lists:
GNAI2 (Guanine nucleotide-binding protein G(i) subunit alpha-2): listed by Baccin 2019 (via LIANA), OmniPath ligrecextra; most lists have ligand and receptor the other way round; PMID 2169434